N(4)-{beta-D-GlcNAc-(1->2)-alpha-D-Man-(1->3)-[alpha-D-Man-(1->6)]-beta-D-Man-(1->4)-beta-D-GlcNAc-(1->4)-beta-D-GlcNAc}-L-asparaginyl-[protein] (cpd42676) in ModelSEED biochemistry

Formed in:
- 2 H2O + N(4)-{beta-D-GlcNAc-(1->2)-alpha-D-Man-(1->3)-[alpha-D-Man-(1->3)-[alpha-D-Man-(1->6)]-alpha-D-Man-(1->6)]-beta-D-Man-(1->4)-beta-D-GlcNAc-(1->4)-beta-D-GlcNAc}-L-asparaginyl-[protein] <=> 2 alpha-D-Mannose + N(4)-{beta-D-GlcNAc-(1->2)-alpha-D-Man-(1->3)-[alpha-D-Man-(1->6)]-beta-D-Man-(1->4)-beta-D-GlcNAc-(1->4)-beta-D-GlcNAc}-L-asparaginyl-[protein] (rxn54017)
Consumed in:
- UDP-N-acetylglucosamine + N(4)-{beta-D-GlcNAc-(1->2)-alpha-D-Man-(1->3)-[alpha-D-Man-(1->6)]-beta-D-Man-(1->4)-beta-D-GlcNAc-(1->4)-beta-D-GlcNAc}-L-asparaginyl-[protein] <=> UDP + H+ + N(4)-{beta-D-GlcNAc-(1->2)-alpha-D-Man-(1->3)-[beta-D-GlcNAc-(1->2)-alpha-D-Man-(1->6)]-beta-D-Man-(1->4)-beta-D-GlcNAc-(1->4)-beta-D-GlcNAc}-L-asparaginyl-[protein] (rxn48797)
- UDP-N-acetylglucosamine + N(4)-{beta-D-GlcNAc-(1->2)-alpha-D-Man-(1->3)-[alpha-D-Man-(1->6)]-beta-D-Man-(1->4)-beta-D-GlcNAc-(1->4)-beta-D-GlcNAc}-L-asparaginyl-[protein] <=> UDP + H+ + N(4)-{beta-D-GlcNAc-(1->2)-[beta-D-GlcNAc-(1->4)]-alpha-D-Man-(1->3)-[alpha-D-Man-(1->6)]-beta-D-Man-(1->4)-beta-D-GlcNAc-(1->4)-beta-D-GlcNAc}-L-asparaginyl-[protein] (rxn56748)